# RRAGA (Ras related GTP binding A)

Organism: Homo sapiens
Source: PhosphoSitePlus regulatory sites

Modified sites with a known effect (4):
- K142 ubiquitylation: DQRDLIFkEREEDLR | domain Gtr1_RagA | function: molecular association, regulation; phosphorylation | process: autophagy, induced; signaling pathway regulation | protein binding: NPRL3 (induced); Raptor (disrupted); DEPDC5 (induced); NPRL2 (induced) | note: interaction with GATOR1 complex, regulates mTORC1 signaling, regulates p70S6K phosphorylation | PMID 25936802
- K220 ubiquitylation: VISHYQCkEQRDVHR | domain Gtr1_RagA | function: molecular association, regulation; phosphorylation | process: autophagy, induced; signaling pathway regulation | protein binding: NPRL3 (induced); Raptor (disrupted); DEPDC5 (induced); NPRL2 (induced) | note: interaction with GATOR1 complex, regulates mTORC1 signaling, regulates p70S6K phosphorylation | PMID 25936802
- K230 ubiquitylation: RDVHRFEkISNIIKQ | domain Gtr1_RagA | function: molecular association, regulation; phosphorylation | process: autophagy, induced; signaling pathway regulation | protein binding: NPRL3 (induced); Raptor (disrupted); DEPDC5 (induced); NPRL2 (induced) | note: interaction with GATOR1 complex, regulates mTORC1 signaling, regulates p70S6K phosphorylation | PMID 25936802
- K244 ubiquitylation: QFKLSCSkLAASFQS | function: molecular association, regulation; phosphorylation | process: autophagy, induced; signaling pathway regulation | protein binding: NPRL3 (induced); Raptor (disrupted); DEPDC5 (induced); NPRL2 (induced) | note: interaction with GATOR1 complex, regulates mTORC1 signaling, regulates p70S6K phosphorylation | PMID 25936802

Protein type: G protein regulator, misc.
UniProt: Q7L523
